MNXR162245: Phospholipase D (18:1(9Z)/18:0) (phosphatidylethanolamine)

Reaction: 1-9-octadecenoyl-2-octadecanoyl-sn-glycerol-3-phosphate (MNXM1093554) + ethanolamine (MNXM218) = Phosphatidylethanolamine(18:1(9Z)/18:0) (MNXM1093878) + H2O (WATER)
Not balanced or not checked.

The same reaction in each source database:
- BiGG PLDPE_OLE_STC_c (Phospholipase D (18:1(9Z)/18:0) (phosphatidylethanolamine)): Ethanolamine + H+ + 1-9-octadecenoyl-2-octadecanoyl-sn-glycerol-3-phosphate = H2O H2O + Phosphatidylethanolamine(18:1(9Z)/18:0)
